Pseudomonas aeruginosa promoted microbial fuel cells for cytidine acid production wastewater treatment
Pseudomonas aeruginosa promoted microbial fuel cells for cytidine acid production wastewater treatment. Xiafei Yin, et al. Sci Rep. 2025;15(NA). PMC11894049, F4

Metabolic pathway of nicotinate and nicotinamide metabolism, citric acid cycle, taurine metabolic during degradation
